tubulin-like protein CetZ
KEGG ortholog K22222
Symbol: cetZ

[Functional classification]
- KEGG Orthology (KO) > Brite Hierarchies > Protein families: signaling and cellular processes > Cytoskeleton proteins
- Cytoskeleton proteins > Prokaryotic cytoskeleton proteins > Microtubules homologs

[Cross-references]
- COG: COG0206

[References]
- Duggin IG et al. CetZ tubulin-like proteins control archaeal cell shape. Nature 519:362-5 (2015) doi:10.1038/nature13983
